References for The Poxvirus Cell Entry Protein Complex (PEP-C) Family (TC 1.G.11)

Moss, B. (2012). Poxvirus Cell Entry: How Many Proteins Does it Take? Viruses 4: 688-707.
Tak, A.I., J.L. Americo, U.S. Diesterbeck, and B. Moss. (2021). Loss of the vaccinia virus 35-amino acid hydrophobic O3 protein is partially compensated by mutations in the transmembrane domains of other entry proteins. J. Virol. [Epub: Ahead of Print]
Takeo K., Watanabe N., Tomita T. and Iwatsubo T. (2012). Contribution of the gamma-secretase subunits to the formation of catalytic pore of presenilin 1 protein. J Biol Chem. 287(31):25834-43.